Reaction catalysed:
- Elimination of alpha-sialyl groups in N-acetylneuraminic acid glycosides, releasing 2,7-anhydro-alpha-N-acetylneuraminate

Swiss-Prot proteins (1 in 1 organisms):
- Macrobdella decora (North American medicinal leech) (Hirudo decora): Q27701

This is EC 4.2.2.15, anhydrosialidase.
Other names: anhydroneuraminidase; sialglycoconjugate N-acylneuraminylhydrolase (2,7-cyclizing); sialidase L
Class: Lyases (EC 4.-.-.-) > Carbon-oxygen lyases (EC 4.2.-.-) > Acting on polysaccharides (EC 4.2.2.-)
Comments:
- Also acts on N-glycolylneuraminate glycosides. cf. EC 3.2.1.18 and EC 3.2.1.129.
- Formerly EC 3.2.1.138.
